MNXR207065: reaction in the MetaNetX namespace

Reaction: UDP-N-acetyl-alpha-D-glucosamine + (R)-3-Hydroxytetradecanoyl-[acyl-carrier protein] = UDP-3-O-(3-hydroxytetradecanoyl)-N-acetylglucosamine + acyl carrier protein
Not balanced or not checked.

The same reaction in each source database:
- VMH UAGAAT: (R)-3-Hydroxytetradecanoyl-[acyl-carrier protein] + UDP-N-acetyl-alpha-D-glucosamine(2-) => acyl carrier protein + UDP-3-O-(3-hydroxytetradecanoyl)-N-acetylglucosamine
